NAD(+) biosynthesis in Petrotoga mobilis (strain DSM 10674 / SJ95)

Class: Cofactor biosynthesis

Sub-pathway: deamido-NAD(+) from nicotinate D-ribonucleotide
Step 1 of 1: Probable nicotinate-nucleotide adenylyltransferase, gene nadD (Pmob_1028), UniProt A9BK06, EC 2.7.7.18
  nicotinate beta-D-ribonucleotide + ATP + H(+) = deamido-NAD(+) + diphosphate [RHEA:22860]
  Evidence for the pathway: by sequence model
